EC 2.1.1.288: aklanonic acid methyltransferase (BRENDA)
Reaction: S-adenosyl-L-methionine + aklanonate = S-adenosyl-L-homocysteine + methyl aklanonate
Class: Transferases > Transferring one-carbon groups > Methyltransferases
Synonyms: AAMT, aklanonate methyltransferase, DauC
BRENDA pathways: aclacinomycin biosynthesis
KEGG pathways: Biosynthesis of secondary metabolites; Biosynthesis of type II polyketide products
MetaCyc pathways: aclacinomycin biosynthesis; daunorubicin biosynthesis

Dickens, M.L.; Ye, J.; Strohl, W.R. Analysis of clustered genes encoding both early and late steps in daunomycin biosynthesis by Streptomyces sp. strain C5 (1995), J. Bacteriol., 177, 536-543.
Organisms: Streptomyces sp.
Protein: dauC (Q55214)
Natural substrates and products: S-adenosyl-L-methionine + aklanonate -> S-adenosyl-L-homocysteine + methyl aklanonate (the enzyme is involved in daunomycin biosynthesis)
Substrates and products: S-adenosyl-L-methionine + aklanonate -> S-adenosyl-L-homocysteine + methyl aklanonate
Function: physiological function (the enzyme is involved in the biosynthesis of the anthracycline daunorubicin)
Source tissue: mycelium
Subunits: homodimer (2 * 24000, SDS-PAGE); homodimer (2 * 24319, SDS-PAGE)
Molecular weight: 24000 Da (2 * 24000, SDS-PAGE); 24319 Da (2 * 24319, SDS-PAGE); 48000 Da (gel filtration)
pH optimum: 7.5 (assay at)
Cloning: the dauC gene, encoding aklanonic acid methyltransferase, complements dauC-blocked mutants of Streptomyces sp. strain C5, restores in vitro aklanonic acid methyltransferase activities to the mutant strains, and confers in vitro aklanonic acid methyltransferase activity on Streptomyces lividans
Purification: partial
Names used: AAMT; aklanonate methyltransferase; DauC